core oligosaccharide lipid A (cpd15432) in ModelSEED biochemistry

formula C176H303N2O100P4, charge -11, mass 4171.0; SMILES CCCCCCCCCCCCCC(=O)O[C@H](CCCCCCCCCCC)CC(=O)O[C@@H]1[C@@H](NC(=O)C[C@@H](CCCCCCCCCCC)OC(=O)CCCCCCCCCCC)[C@H](OC[C@H]2OC(OP(=O)([O-])[O-])[C@H](NC(=O)C[C@H](O)CCCCCCCCCCC)[C@@H](OC(=O)C[C@H](O)CCCCCCCCCCC)[C@@H]2O)OC(COC2(C(=O)[O-])CC(OC3(C(=O)[O-])CC(OC4(C(=O)[O-])CC(O)C(O)C(C(O)CO)O4)C(OC4OC(C)C(O)C(O)C4O)C(C(O)CO)O3)C(OC3OC(C(O)CO)C(OP(=O)([O-])[O-])C(OC4OC(C(O)COC5OC(C(O)CO)C(O)C(O)C5O)C(OP(=O)([O-])[O-])C(OC5OC(COC6OC(CO)C(O)C(O)C6O)C(O)C(OC6OC(CO)C(O)C(O)C6OC6OC(COC7OC(C(O)CO)C(O)C(O)C7O)C(O)C(O)C6O)C5O)C4O)C3O)C(C(O)CO)O2)[C@H]1OP(=O)([O-])[O-]; InChIKey SFVRSCGTAWOHDB-JMYCZVSXSA-C

MetaCyc CPD0-2271; BiGG colipa

Formed in:
- H2O [inside] + ATP [inside] + core oligosaccharide lipid A [inside] => ADP [inside] + Phosphate [inside] + H+ [inside] + core oligosaccharide lipid A [outside] (rxn08243)
- core oligosaccharide lipid A [outside] <=> core oligosaccharide lipid A [inside] (rxn08244)
- ADP-L-glycero-D-manno-heptose + glucosyl-glucosyl-galactosyl-glucosyl-inner core oligosaccharide lipid A <=> ADP + H+ + core oligosaccharide lipid A (rxn08713)
- H2O + hepta-acylated core oligosaccharide lipid A => H+ + Palmitate + core oligosaccharide lipid A (rxn08789)
Consumed in:
- 4 H+ + core oligosaccharide lipid A + (enterobacterial common antigen)x4 undecaprenyl-diphosphate <=> Bactoprenyl diphosphate + (enterobacterial common antigen)x4 core oligosaccharide lipid A (rxn08407)
- core oligosaccharide lipid A + undecaprenyl phosphate-4-amino-4-deoxy-L-arabinose <=> 2 H+ + Undecaprenylphosphate + 4-Amino-4-deoxy-L-arabinose modified core oligosaccharide lipid A (rxn08772)
- core oligosaccharide lipid A + (O16 antigen)x4 undecaprenyl diphosphate <=> Bactoprenyl diphosphate + (O16 antigen)x4 core oligosaccharide lipid A (rxn09021)